Tetrathionate (cpd01414) in ModelSEED biochemistry

formula O6S4, charge -2, mass 224.0; SMILES O=S(=O)([O-])SSS(=O)(=O)[O-]; InChIKey HPQYKCJIWQFJMS-UHFFFAOYSA-L

Synonyms: 2,2,5,5-tetraoxido-1,6-dioxy-2,3,4,5-tetrasulfy-[6]catenate(2-); S4O6-2; S4O62-; Tetrathionat; Tetrathionic acid; [O3SSSSO3](2-); [S4O6](2-); bis[(trioxidosulfato)sulfate](S--S)(2-)

KEGG C02084; MetaCyc CPD-14; ChEBI 15226; BiGG tet

Formed in:
- 2 Cytochrome c3+ + 2 H2S2O3 <=> 2 Cytochrome c2+ + Tetrathionate (rxn00023, EC 1.8.2.2)
- 2 H2S2O3 + Decylubiquinone <=> Tetrathionate + Decylubiquinol (rxn04961, EC 1.8.5.2)
- H+ [outside] + Tetrathionate [outside] <=> H+ [inside] + Tetrathionate [inside] (rxn05730)
- 2 H2S2O3 + Quinones <=> Tetrathionate + Reduced-Quinones (rxn17277, EC 1.8.5.2)
- 2 H2S2O3 + 2 Cytochromes-C-Oxidized <=> 2 H+ + Tetrathionate + 2 Cytochromes-C-Reduced (rxn27320, EC 1.8.2.2)
- 2 H2S2O3 + Vitamin K1 <=> Tetrathionate + Phytonadiol (rxn35651, EC 1.8.5.2)
- 2 H2S2O3 + p-Benzosemiquinone <=> H+ + Quinol + Tetrathionate (rxn35652, EC 1.8.5.2)
- 2 H2S2O3 + 2-Demethylmenaquinone 8 <=> Tetrathionate + 2-Demethylmenaquinol 8 (rxn35653, EC 1.8.5.2)
- 2 H2S2O3 + Demethylphylloquinone <=> Tetrathionate + 3-phytyl-1,4-naphtoquinol (rxn35654, EC 1.8.5.2)
- 2 H2S2O3 + Ubiquinone-8 <=> Tetrathionate + Ubiquinol-8 (rxn35655, EC 1.8.5.2)
- 2 H2S2O3 + Ubiquinone-9 <=> Tetrathionate + ubiquinol(9) (rxn35656, EC 1.8.5.2)
- 2 H2S2O3 + Ubidecarenone <=> Tetrathionate + ubiquinol(10) (rxn35657, EC 1.8.5.2)
- 2 H2S2O3 + Quinones <=> Tetrathionate (rxn47262, EC 1.8.5.2)
- 2 H2S2O3 + Cytochrome-C-ox <=> 2 H+ + Tetrathionate + Cytochrome-C-red (rxn48585)
- 2 H2S2O3 + 2 Fe(III)-[cytochrome c] <=> 2 H+ + Tetrathionate + 2 Fe(II)-[cytochrome c] (rxn49357)
Consumed in:
- 2 H+ [inside] + Tetrathionate [outside] + mql7 [inside] <=> 2 H+ [outside] + 2 H2S2O3 [outside] + Menaquinone 7 [inside] (rxn13751)
- Tetrathionate [inside] + methymenaquinol 7 [outside] <=> 2 H2S2O3 [inside] + methylmenaquinone 7 [outside] (rxn13752)
- H2O + Tetrathionate => Sulfate + H+ + S + H2S2O3 (rxn21157)
- Tetrathionate + Donor-H2 <=> 2 H2S2O3 + Acceptor (rxn24854, EC 1.97.1.-)
- Tetrathionate => S + Trithionate (rxn24858)
- Tetrathionate [outside] + Menaquinol 8 [inside] <=> 2 H2S2O3 [outside] + Menaquinone 8 [inside] (rxn30533)
- Tetrathionate [inside] + Ubiquinol-8 [outside] <=> 2 H2S2O3 [inside] + Ubiquinone-8 [outside] (rxn30534)
- 2 H+ + Tetrathionate + 2 e- <=> 2 H2S2O3 (rxn40039)
- Tetrathionate + Acceptor + 2 L-Cysteine-Desulfurases <=> Donor-H2 + 2 DsrE3A-L-cysteine-S-thiosulfonates (rxn46239)
- 2 H+ [outside] + Tetrathionate [outside] + Donor-H2 [inside] <=> 2 H+ [inside] + 2 H2S2O3 [outside] + Acceptor [inside] (rxn47978, EC 1.21.99.M4)
- 10 H2O [inside] + Tetrathionate [inside] + 7 Cytochrome-C-ox [inside] <=> 4 Sulfate [inside] + 20 H+ [outside] + 7 Cytochrome-C-red [inside] (rxn48586)
- 2 H+ [outside] + Tetrathionate [outside] + 2 e- [inside] <=> 2 H2S2O3 [outside] (rxn59234)